1alpha,25-dihydroxy-2beta-(1,3-dihydroxypropoxy)-cholecalciferol (cpd38785) in ModelSEED biochemistry

formula C30H50O6, charge 0; SMILES C=C1/C(=C\C=C2/CCC[C@]3(C)[C@@H]([C@H](C)CCCC(C)(C)O)CC[C@@H]23)C[C@@H](O)[C@@H](OC(O)CCO)[C@@H]1O; InChIKey GZDPNQKGISMNTG-RCDUEGHXSA-N

ChEBI 146141

Formed in:
- O2 + 2 H+ + 1alpha,25-dihydroxy-2beta-(3-hydroxypropoxy)-cholecalciferol + 2 Fe(II)-[cytochrome b5] <=> H2O + 1alpha,25-dihydroxy-2beta-(1,3-dihydroxypropoxy)-cholecalciferol + 2 Fe(III)-[cytochrome b5] (rxn55338)
Consumed in:
- 1alpha,25-dihydroxy-2beta-(1,3-dihydroxypropoxy)-cholecalciferol => 3-Hydroxypropanal + 1alpha,2beta,25-trihydroxycholecalciferol (rxn55363)